# Nfkbia (nuclear factor of kappa light polypeptide gene enhancer in B cells inhibitor, alpha)

Organism: Mus musculus
Source: TRRUST v2
Content: regulatory links found by sentence-based text mining and checked by hand

Repressed targets (1):
- Nfkb1 (nuclear factor of kappa light polypeptide gene enhancer in B cells 1, p105): PMID 11179036, 18511071, 19555200

Targets, direction not stated (1):
- Ptgs2 (prostaglandin-endoperoxide synthase 2): PMID 15728492
